Coniferol (cpd00458) in ModelSEED biochemistry

formula C10H12O3, charge 0, mass 180.0; SMILES COc1cc(/C=C/CO)ccc1O; InChIKey JMFRWRFFLBVWSI-NSCUHMNNSA-N

Synonyms: (E)-coniferol; 3-(4-hydroxy-3-methoxyphenyl)-2-propen-1-ol; 4-(3-Hydroxy-1-propenyl)-2-methoxyphenol; 4-(3-hydroxy-1-propenyl)-2-methoxyphenol; 4-[(1E)-3-hydroxy-1-propenyl]-2-methoxyphenol; 4-[(1E)-3-hydroxyprop-1-en-1-yl]-2-methoxyphenol; 4-hydroxy-3-methoxycinnamyl alcohol; E-coniferyl alcohol

KEGG C00590; MetaCyc CONIFERYL-ALCOHOL; ChEBI 17745; BiGG confrl

Formed in:
- S-Adenosyl-L-methionine + Caffeyl alcohol <=> S-Adenosyl-homocysteine + H+ + Coniferol (rxn04429, EC 2.1.1.68)
- Coniferol [inside] <=> Coniferol [outside] (rxn12793)
- H2O + capsiconiate => H+ + Coniferol + 8-Methyl-6-nonenoic acid (rxn25787)
Consumed in:
- NADP + Coniferol <=> NADPH + H+ + Ferulaldehyde (rxn01887, EC 1.1.1.194, 1.1.1.195)
- UDP-glucose + Coniferol => UDP + H+ + Coniferin (rxn01888, EC 2.4.1.111)
- D-Glucose + Coniferol => H2O + Coniferin (rxn01889, EC 3.2.1.126)
- NADPH + O2 + H+ + Coniferol => H2O + NADP + 5-Hydroxyconiferyl alcohol (rxn04427, EC 1.14.13.-)
- Coniferol <=> Guaiacyl lignin (rxn06186, EC 1.11.1.21, 1.11.1.7)
- NAD + Coniferol <=> NADH + H+ + Ferulaldehyde (rxn12675)
- beta-D-Glucose + Coniferol => H2O + Coniferin (rxn15348, EC 3.2.1.126)
- Coniferol + alpha-D-Glucose => H2O + Coniferin (rxn15349, EC 3.2.1.126)
- Coniferol + UDP-GLUCOSE => UDP + H+ + Coniferin (rxn17497, EC 2.4.1.111)
- O2 + 2 H+ + 2 Coniferol => 2 H2O + (+)-Pinoresinol (rxn25062, EC 1.10.3.-)
- Acetyl-CoA + Coniferol <=> CoA + Coniferyl acetate (rxn25470)
- Coniferol <=> Coniferyl alcohol_biomass (rxn31134)
- Coniferol <=> Lignin (rxn31237, EC 1.11.1.7)
- 1.851 Coniferol + 1.587 Sinapyl alcohol + 2.221 p-Coumaryl alcohol <=> Lignin (rxn31595)
- Coniferol <=> C00590_biomass (rxn31627)
- O2 + Coniferol + Reduced flavin <=> H2O + Flavin (rxn41380)
- H2O2 + 2 Coniferol => 2 H2O + 2 coniferyl alcohol radical (rxn42531)
- S-Adenosyl-L-methionine + Coniferol <=> S-Adenosyl-homocysteine + H+ + 9-methoxy-coniferyl alcohol (rxn42739)
- O2 + 4 Coniferol => 2 H2O + 4 coniferyl alcohol radical (rxn44807)